Organism: Homo sapiens

Regulation collected from pathway and interaction resources:
Signalling regulators without a cited paper, each activates [this gene product]: WEE1 [Wang]

Intercellular roles and location: intracellular

Target: ZNF671
Identifier: Q8TAW3
Protein name: Zinc finger protein 671